Organism: Arabidopsis thaliana
Source: PlantGSEA

Genes (18):
SUS4, AT5G60630, AG, CAL, AT3G19390, ASN1, ACR7, AT5G49770, AT3G52470, AT4G14090, MYB17, HB51, AP3, AT5G03230, TLP8, AP1, bZIP, BGLU15

Confirmed and Unconfirmed target genes of transcription factor: LFY

Set: LFY_CONFIRMED_AND_UNCONFIRMED
Confirmed and Unconfirmed target genes of transcription factor: LFY according to Yilmaz et al: AGRIS: the Arabidopsis Gene Regulatory Information Server, an update. Nucleic acids research 2011, 39(Database issue):D1118-1122
Authors: Xijin Ge
Collection: TF
